ADAM21 (Homo sapiens): relations recorded in Comparative Toxicogenomics Database

ADAM21 is affected by 2,2',4,4',5,5'-hexachlorobiphenyl [PMID 23146750]; 2,2',4,4'-Tetrabromodiphenyl ether [PMID 23146750]; S-(1,2-dichlorovinyl)-L-cysteine [PMID 35811015]; aflatoxin B1 [PMID 27153756]; benzo[a]pyrene [PMID 22316170, 27901495]; bisphenol A [PMID 31601247]; butanal [PMID 26079696]; cadmium atom [PMID 35301059]; propanal [PMID 26079696]; sodium arsenite [PMID 29301061, 37682722]; sulforaphane [PMID 31838189]; testosterone enanthate [PMID 17440010]; valproic acid [PMID 29154799].